# 5-Phenyl-1,3-oxazinane-2,4-dione
KEGG compound C16596

[Properties]
  Formula: C10H9NO3
  Exact mass: 191.0582
  Mol weight: 191.18

[Reactions]
  4-Hydroxy-5-phenyltetrahydro-1,3-oxazin-2-one + NAD+ <=> 5-Phenyl-1,3-oxazinane-2,4-dione + NADH + H+ (R08310, EC 1.1.1.1)
  5-Phenyl-1,3-oxazinane-2,4-dione + H2O <=> 3-Carbamoyl-2-phenylpropionic acid (R08311)

[Pathways]
  Drug metabolism - cytochrome P450 (map00982)

[Cross-references]
  PubChem: 51090923
  NIKKAJI: J1.287.315H
